Filovirus replication cycle showing host and viral proteins that either promote (green boxes) or block (red boxes) virion assembly and release
Host and Viral Proteins Modulating Ebola and Marburg Virus Egress. Tamsin B. Gordon, et al. Viruses. 2019 Jan;11(1):25. PMC6357148, F2

Filovirus replication cycle showing host and viral proteins that either promote (green boxes) or block (red boxes) virion assembly and release. Following viral attachment and entry into the host cell (1), the nucleocapsid, containing genomic RNA, is released into the host cell cytoplasm (2) and transcription of filovirus genes (3) and genome replication occurs. Replication is catalysed by the polymerase and viral cofactors NP, VP30 and VP35 (4). In the magnified diagram (5), nucleocapsids are transported to the plasma membrane by hijacking endosomal sorting complexes required for transport (ESCRT) machinery and the multivesicular body (MVB) trafficking pathway. Simultaneously, the major matrix protein, VP40, oligomerises as it moves towards the plasma membrane, while the full length glycoprotein is sent to the endoplasmic reticulum (ER) and Golgi apparatus (GA) for processing and is subsequently transported in vesicles to the plasma membrane in its trimeric form. Nascent virions assemble at lipid rafts and bud from the host cell. In the case of Marburg virus, budding occurs from actin filopodia. Host factors that promote viral egress (green boxes) include actin and myosin, calcium ion channels, neural precursor cell expressed developmentally down-regulated protein 4 (Nedd4), Itchy E3 ubiquitin protein ligase (ITCH), WW domain-containing E3 ubiquitin protein ligase 1 (WWP1), suppressor of cytokine signaling 3 (SOCS3), tumor susceptibility gene 101 (Tsg101), ALG-2-interacting protein X (Alix), and vacuolar protein sorting 4 (Vps4). Host factors that interfere with viral egress (red boxes) include tetherin, interferon stimulated gene 15 (ISG15) and BCL2 associated athanogene 3 (Bag3).

Possible Homo sapiens genes, matched automatically to the figure's text: NEDD4, WWP1, SOCS3, ISG15, BAG3, TSG101, ITCH
Possible Mus musculus genes, matched automatically to the figure's text: Nedd4, tch, Wwp1, Socs3, Isg15, Bag3, gp, Tsg101, Itch
